Subunit: IGF1
Organism: Homo sapiens

Complexes listed under this subunit:
- IGF1 x2 [PDB; PDB:1tgr]
- IGF1, IGFBP5 [PDB; PDB:1h59]
- IGF1-IGFBP3-ALS complex: IGF1, IGFBP3, IGFALS [CORUM, Compleat, PDB; PMID 9795367; PDB:7wrq]
- insulin-like growth factor binding protein complex: IGF1, IGFBP3, IGFBP5 [Compleat; PMID 10766744]